Organism: Schistosoma mansoni (Blood fluke)

Sub-pathway: (R)-mevalonate from acetyl-CoA
Step 3 of 3: 3-hydroxy-3-methylglutaryl-coenzyme A reductase, UniProt P16237, EC 1.1.1.34
  (R)-mevalonate + 2 NADP(+) + CoA = (3S)-3-hydroxy-3-methylglutaryl-CoA + 2 NADPH + 2 H(+) [RHEA:15989]
  Location: Endoplasmic reticulum membrane; Multi-pass membrane protein. Peroxisome membrane; Multi-pass membrane protein
  Function: This transmembrane glycoprotein is involved in the control of cholesterol and nonsterol isoprenoid compounds biosynthesis. It is the rate-limiting enzyme of sterol biosynthesis.

Pathway: (R)-mevalonate biosynthesis (metabolic intermediate biosynthesis) in Schistosoma mansoni (Blood fluke).
